Organism: Homo sapiens
Category: Metabolite Pathway / Metabolic

Summary
Drometrizole trisiloxane is a drug that is not metabolized by the human body as determined by current research and biotransformer analysis. Drometrizole trisiloxane passes through the liver and is then excreted from the body mainly through the kidney.

Proteins
Solute carrier organic anion transporter family member 1B1 (SLCO1B1, Q9Y6L6)

Compounds and other labels in the diagram
Liver

References
PMID 29126136, PMID 10358072, PMID 10601278, PMID 10644574

Pathway: Drometrizole trisiloxane Drug Metabolism (SMP0130710)